Conserved Toll-proximal signaling mechanism
Tube Is an IRAK-4 Homolog in a Toll Pathway Adapted for Development and Immunity. Par Towb, et al. J Innate Immun. ;1(4):309-321. PMC2690232, F6

Conserved Toll-proximal signaling mechanism. Model for organization of signaling complexes immediately downstream of Toll receptors in flies and humans.
